SR 90107A-ORG 31540
Rattus norvegicus, Comparative Toxicogenomics Database, MeSH C417062

SR 90107A-ORG 31540 results in decreased activity of protein:
- F10 (PMID 8950779)
